Cell type: Xylem, tissue not stated
Species: Oryza sativa
Database: GreenCells
Tissue: tissue not stated

Published markers (31):
- LOC_Os01g02010: -; PCMDB
- LOC_Os01g06580: -; PCMDB
- LOC_Os01g54620: -; PCMDB
- LOC_Os01g62490: -; PCMDB
- LOC_Os01g72460: -; PCMDB
- LOC_Os01g73980: XCP2; https://doi.org/10.1016/j.jgg.2021.06.030
- LOC_Os02g32650: -; PCMDB
- LOC_Os02g49850: -; PCMDB
- LOC_Os03g08600: -; PCMDB
- LOC_Os03g09850: -; PCMDB
- LOC_Os03g13210: POXN; https://doi.org/10.1016/j.jgg.2021.06.031
- LOC_Os03g30250: -; PCMDB
- LOC_Os03g59280: -; PCMDB
- LOC_Os03g60340: -; PCMDB
- LOC_Os03g63390: -; PCMDB
- LOC_Os04g16970: -; PCMDB
- LOC_Os04g33450: -; PCMDB
- LOC_Os05g01810: -; PCMDB
- LOC_Os05g04500: -; PCMDB
- LOC_Os05g19670: -; PCMDB
- LOC_Os06g11490: -; PCMDB
- LOC_Os07g01370: -; PCMDB
- LOC_Os07g44450: -; PCMDB
- LOC_Os08g38170: -; PCMDB
- LOC_Os08g43320: -; PCMDB
- LOC_Os09g13650: -; PCMDB
- LOC_Os09g25490: -; PCMDB
- LOC_Os10g32980: -; PCMDB
- LOC_Os10g40620: -; PCMDB
- LOC_Os11g07830: -; PCMDB
- LOC_Os11g09040: -; PCMDB
